Decrease, Digestion of old cuticle leads to Increase, Premature molting
Key event relationship 2171, AOP-Wiki
Upstream event: Decrease, Digestion of old cuticle
Downstream event: Increase, Premature molting

Part of:
- Chitinase inhibition leading to mortality (AOP 358)
- Chitobiase inhibition leading to mortality (AOP 359)